Triolein
Mus musculus, Comparative Toxicogenomics Database, MeSH D014304

Triolein results in decreased expression of mRNA:
- Abca1, Abcg5, Abcg8, Cyp27a1, Npc1l1 (PMID 18356535)

Triolein results in increased expression of mRNA:
- Hmgcr, Mttp (PMID 18356535)

Interactions in context:
- Triolein inhibits the reaction [SCD1 gene mutant form inhibits the reaction [Fructose results in increased expression of ACACA mRNA]] (PMID 15066988)
- Triolein promotes the reaction [Fructose results in increased expression of ACACA mRNA] (PMID 15066988)
- Triolein inhibits the reaction [SCD1 gene mutant form inhibits the reaction [Fructose results in increased expression of FASN mRNA]] (PMID 15066988)
- Triolein promotes the reaction [Fructose results in increased expression of FASN mRNA] (PMID 15066988)
- Triolein inhibits the reaction [SCD1 gene mutant form inhibits the reaction [Fructose results in increased abundance of Triglycerides]] (PMID 15066988)
- Triolein inhibits the reaction [SCD1 gene mutant form inhibits the reaction [Fructose results in increased expression of SREBF1 mRNA]] (PMID 15066988)
- Triolein inhibits the reaction [SCD1 gene mutant form inhibits the reaction [Fructose results in increased expression of SREBF1 protein]] (PMID 15066988)

Effects on cell and tissue processes:
- Triolein results in increased dendritic cell migration, in Skin, Dendritic Cells (PMID 30503584)
- Triolein results in increased myeloid dendritic cell activation involved in immune response, in Skin, Dendritic Cells (PMID 30503584)
